Organism: Drosophila melanogaster

Receptors in cell-cell communication lists:
Nrt (Neurotactin): listed by FlyPhoneDB2; other; high rank; annotation

Ligand: Ama
Protein name: Protein amalgam